An enzyme

## Reaction
- N-acetyl-L-glutamate 5-semialdehyde + NADP+ + phosphate = N-acetyl-L-glutamyl 5-phosphate + NADPH + H+

## Reactions in KEGG
- N-Acetyl-L-glutamate 5-semialdehyde + Orthophosphate + NADP+ <=> N-Acetyl-L-glutamate 5-phosphate + NADPH + H+ (R03443)

## Substrates
- N-acetyl-L-glutamate 5-semialdehyde; NADP+; phosphate

## Products
- N-acetyl-L-glutamyl 5-phosphate; NADPH; H+

## Pathways
- Arginine biosynthesis (map00220)
- Metabolic pathways (map01100)
- Biosynthesis of secondary metabolites (map01110)

The enzyme described above: N-acetyl-gamma-glutamyl-phosphate reductase
EC 1.2.1.38
Class: Oxidoreductases > Acting on the aldehyde or oxo group of donors > With NAD+ or NADP+ as acceptor
Systematic name: N-acetyl-L-glutamate-5-semialdehyde:NADP+ 5-oxidoreductase (phosphorylating)
Also called: reductase, acetyl-gamma-glutamyl phosphate; N-acetylglutamate 5-semialdehyde dehydrogenase; N-acetylglutamic gamma-semialdehyde dehydrogenase; N-acetyl-L-glutamate gamma-semialdehyde:NADP+ oxidoreductase (phosphorylating)

## Orthologs
- N-acetyl-gamma-glutamyl-phosphate reductase / acetylglutamate kinase (ARG56, K12659): budding yeast ARG56
- N-acetyl-gamma-glutamyl-phosphate reductase (argC, K00145): Arabidopsis AT2G19940; E. coli argC

## History
- EC 1.2.1.38 created 1972

## References
- BAICH A and VOGEL HJ. N-Acetyl-gamma-Ilutamokinase and N-acetylglutamic gamma-semialdehyde dehydrogenase: repressible enzymes of arginine synthesis in Escherichia coli. Biochem Biophys Res Commun 7:491-6 (1962) PMID:13863980
- Glansdorf N and Sand G. Coordination of enzyme synthesis in the arginine pathway of Escherichia coli K-12. Biochim Biophys Acta 108:308-11 (1965) PMID:5325238
